PathWhiz transport with no transporter recorded (Mus musculus)

PE(20:2(11Z,14Z)/22:0): Endoplasmic Reticulum Membrane <=> Mitochondrial Inner Membrane
PS(20:2(11Z,14Z)/22:1(13Z)): Endoplasmic Reticulum Membrane => Mitochondrial Inner Membrane
PE(20:2(11Z,14Z)/22:1(13Z)): Endoplasmic Reticulum Membrane <=> Mitochondrial Inner Membrane
PS(20:2(11Z,14Z)/22:2(13Z,16Z)): Endoplasmic Reticulum Membrane => Mitochondrial Inner Membrane
PE(20:2(11Z,14Z)/22:2(13Z,16Z)): Endoplasmic Reticulum Membrane <=> Mitochondrial Inner Membrane
PS(20:2(11Z,14Z)/22:4(7Z,10Z,13Z,16Z)): Endoplasmic Reticulum Membrane => Mitochondrial Inner Membrane
PE(20:2(11Z,14Z)/22:4(7Z,10Z,13Z,16Z)): Endoplasmic Reticulum Membrane <=> Mitochondrial Inner Membrane
PS(20:2(11Z,14Z)/22:5(4Z,7Z,10Z,13Z,16Z)): Endoplasmic Reticulum Membrane => Mitochondrial Inner Membrane
PE(20:2(11Z,14Z)/22:5(4Z,7Z,10Z,13Z,16Z)): Endoplasmic Reticulum Membrane <=> Mitochondrial Inner Membrane
PS(20:2(11Z,14Z)/22:5(7Z,10Z,13Z,16Z,19Z)): Endoplasmic Reticulum Membrane => Mitochondrial Inner Membrane
PE(20:2(11Z,14Z)/22:5(7Z,10Z,13Z,16Z,19Z)): Endoplasmic Reticulum Membrane <=> Mitochondrial Inner Membrane
PS(20:2(11Z,14Z)/22:6(4Z,7Z,10Z,13Z,16Z,19Z)): Endoplasmic Reticulum Membrane => Mitochondrial Inner Membrane
PE(20:2(11Z,14Z)/22:6(4Z,7Z,10Z,13Z,16Z,19Z)): Endoplasmic Reticulum Membrane <=> Mitochondrial Inner Membrane
PS(20:2(11Z,14Z)/24:0): Endoplasmic Reticulum Membrane => Mitochondrial Inner Membrane
PE(20:2(11Z,14Z)/24:0): Endoplasmic Reticulum Membrane <=> Mitochondrial Inner Membrane
PS(20:2(11Z,14Z)/24:1(15Z)): Endoplasmic Reticulum Membrane => Mitochondrial Inner Membrane
PE(20:2(11Z,14Z)/24:1(15Z)): Endoplasmic Reticulum Membrane <=> Mitochondrial Inner Membrane
PS(20:3(5Z,8Z,11Z)/20:3(5Z,8Z,11Z)): Endoplasmic Reticulum Membrane => Mitochondrial Inner Membrane
PE(20:3(5Z,8Z,11Z)/20:3(5Z,8Z,11Z)): Endoplasmic Reticulum Membrane <=> Mitochondrial Inner Membrane
PS(20:3(5Z,8Z,11Z)/20:3(8Z,11Z,14Z)): Endoplasmic Reticulum Membrane => Mitochondrial Inner Membrane
PE(20:3(5Z,8Z,11Z)/20:3(8Z,11Z,14Z)): Endoplasmic Reticulum Membrane <=> Mitochondrial Inner Membrane
PS(20:3(5Z,8Z,11Z)/20:4(5Z,8Z,11Z,14Z)): Endoplasmic Reticulum Membrane => Mitochondrial Inner Membrane
PE(20:3(5Z,8Z,11Z)/20:4(5Z,8Z,11Z,14Z)): Endoplasmic Reticulum Membrane <=> Mitochondrial Inner Membrane
PS(20:3(5Z,8Z,11Z)/20:4(8Z,11Z,14Z,17Z)): Endoplasmic Reticulum Membrane => Mitochondrial Inner Membrane
PE(20:3(5Z,8Z,11Z)/20:4(8Z,11Z,14Z,17Z)): Endoplasmic Reticulum Membrane <=> Mitochondrial Inner Membrane
PS(20:3(5Z,8Z,11Z)/20:5(5Z,8Z,11Z,14Z,17Z)): Endoplasmic Reticulum Membrane => Mitochondrial Inner Membrane
PE(20:3(5Z,8Z,11Z)/20:5(5Z,8Z,11Z,14Z,17Z)): Endoplasmic Reticulum Membrane <=> Mitochondrial Inner Membrane
PS(20:3(5Z,8Z,11Z)/22:0): Endoplasmic Reticulum Membrane => Mitochondrial Inner Membrane
PE(20:3(5Z,8Z,11Z)/22:0): Endoplasmic Reticulum Membrane <=> Mitochondrial Inner Membrane
PS(20:3(5Z,8Z,11Z)/22:1(13Z)): Endoplasmic Reticulum Membrane => Mitochondrial Inner Membrane
PE(20:3(5Z,8Z,11Z)/22:1(13Z)): Endoplasmic Reticulum Membrane <=> Mitochondrial Inner Membrane
PS(20:3(5Z,8Z,11Z)/22:2(13Z,16Z)): Endoplasmic Reticulum Membrane => Mitochondrial Inner Membrane
PE(20:3(5Z,8Z,11Z)/22:2(13Z,16Z)): Endoplasmic Reticulum Membrane <=> Mitochondrial Inner Membrane
PS(20:3(5Z,8Z,11Z)/22:4(7Z,10Z,13Z,16Z)): Endoplasmic Reticulum Membrane => Mitochondrial Inner Membrane
PE(20:3(5Z,8Z,11Z)/22:4(7Z,10Z,13Z,16Z)): Endoplasmic Reticulum Membrane <=> Mitochondrial Inner Membrane
PS(20:3(5Z,8Z,11Z)/22:5(4Z,7Z,10Z,13Z,16Z)): Endoplasmic Reticulum Membrane => Mitochondrial Inner Membrane
PE(20:3(5Z,8Z,11Z)/22:5(4Z,7Z,10Z,13Z,16Z)): Endoplasmic Reticulum Membrane <=> Mitochondrial Inner Membrane
PS(20:3(5Z,8Z,11Z)/22:5(7Z,10Z,13Z,16Z,19Z)): Endoplasmic Reticulum Membrane => Mitochondrial Inner Membrane
PE(20:3(5Z,8Z,11Z)/22:5(7Z,10Z,13Z,16Z,19Z)): Endoplasmic Reticulum Membrane <=> Mitochondrial Inner Membrane
PS(20:3(5Z,8Z,11Z)/22:6(4Z,7Z,10Z,13Z,16Z,19Z)): Endoplasmic Reticulum Membrane => Mitochondrial Inner Membrane
PE(20:3(5Z,8Z,11Z)/22:6(4Z,7Z,10Z,13Z,16Z,19Z)): Endoplasmic Reticulum Membrane <=> Mitochondrial Inner Membrane
PS(20:3(5Z,8Z,11Z)/24:0): Endoplasmic Reticulum Membrane => Mitochondrial Inner Membrane
PE(20:3(5Z,8Z,11Z)/24:0): Endoplasmic Reticulum Membrane <=> Mitochondrial Inner Membrane
PS(20:3(5Z,8Z,11Z)/24:1(15Z)): Endoplasmic Reticulum Membrane => Mitochondrial Inner Membrane
PE(20:3(5Z,8Z,11Z)/24:1(15Z)): Endoplasmic Reticulum Membrane <=> Mitochondrial Inner Membrane
PS(20:3(8Z,11Z,14Z)/20:3(8Z,11Z,14Z)): Endoplasmic Reticulum Membrane => Mitochondrial Inner Membrane
PE(20:3(8Z,11Z,14Z)/20:3(8Z,11Z,14Z)): Endoplasmic Reticulum Membrane <=> Mitochondrial Inner Membrane
PS(20:3(8Z,11Z,14Z)/20:4(5Z,8Z,11Z,14Z)): Endoplasmic Reticulum Membrane => Mitochondrial Inner Membrane
PE(20:3(8Z,11Z,14Z)/20:4(5Z,8Z,11Z,14Z)): Endoplasmic Reticulum Membrane <=> Mitochondrial Inner Membrane
PS(20:3(8Z,11Z,14Z)/20:4(8Z,11Z,14Z,17Z)): Endoplasmic Reticulum Membrane => Mitochondrial Inner Membrane
PE(20:3(8Z,11Z,14Z)/20:4(8Z,11Z,14Z,17Z)): Endoplasmic Reticulum Membrane <=> Mitochondrial Inner Membrane
PS(20:3(8Z,11Z,14Z)/20:5(5Z,8Z,11Z,14Z,17Z)): Endoplasmic Reticulum Membrane => Mitochondrial Inner Membrane
PE(20:3(8Z,11Z,14Z)/20:5(5Z,8Z,11Z,14Z,17Z)): Endoplasmic Reticulum Membrane <=> Mitochondrial Inner Membrane
PS(20:3(8Z,11Z,14Z)/22:0): Endoplasmic Reticulum Membrane => Mitochondrial Inner Membrane
PE(20:3(8Z,11Z,14Z)/22:0): Endoplasmic Reticulum Membrane <=> Mitochondrial Inner Membrane
PS(20:3(8Z,11Z,14Z)/22:1(13Z)): Endoplasmic Reticulum Membrane => Mitochondrial Inner Membrane
PE(20:3(8Z,11Z,14Z)/22:1(13Z)): Endoplasmic Reticulum Membrane <=> Mitochondrial Inner Membrane
PS(20:3(8Z,11Z,14Z)/22:2(13Z,16Z)): Endoplasmic Reticulum Membrane => Mitochondrial Inner Membrane
PE(20:3(8Z,11Z,14Z)/22:2(13Z,16Z)): Endoplasmic Reticulum Membrane <=> Mitochondrial Inner Membrane
PS(20:3(8Z,11Z,14Z)/22:4(7Z,10Z,13Z,16Z)): Endoplasmic Reticulum Membrane => Mitochondrial Inner Membrane
PE(20:3(8Z,11Z,14Z)/22:4(7Z,10Z,13Z,16Z)): Endoplasmic Reticulum Membrane <=> Mitochondrial Inner Membrane
PS(20:3(8Z,11Z,14Z)/22:5(4Z,7Z,10Z,13Z,16Z)): Endoplasmic Reticulum Membrane => Mitochondrial Inner Membrane
PE(20:3(8Z,11Z,14Z)/22:5(4Z,7Z,10Z,13Z,16Z)): Endoplasmic Reticulum Membrane <=> Mitochondrial Inner Membrane
PS(20:3(8Z,11Z,14Z)/22:5(7Z,10Z,13Z,16Z,19Z)): Endoplasmic Reticulum Membrane => Mitochondrial Inner Membrane
PE(20:3(8Z,11Z,14Z)/22:5(7Z,10Z,13Z,16Z,19Z)): Endoplasmic Reticulum Membrane <=> Mitochondrial Inner Membrane
PS(20:3(8Z,11Z,14Z)/22:6(4Z,7Z,10Z,13Z,16Z,19Z)): Endoplasmic Reticulum Membrane => Mitochondrial Inner Membrane
PE(20:3(8Z,11Z,14Z)/22:6(4Z,7Z,10Z,13Z,16Z,19Z)): Endoplasmic Reticulum Membrane <=> Mitochondrial Inner Membrane
PS(20:3(8Z,11Z,14Z)/24:0): Endoplasmic Reticulum Membrane => Mitochondrial Inner Membrane
PE(20:3(8Z,11Z,14Z)/24:0): Endoplasmic Reticulum Membrane <=> Mitochondrial Inner Membrane
PS(20:3(8Z,11Z,14Z)/24:1(15Z)): Endoplasmic Reticulum Membrane => Mitochondrial Inner Membrane
PE(20:3(8Z,11Z,14Z)/24:1(15Z)): Endoplasmic Reticulum Membrane <=> Mitochondrial Inner Membrane
PS(20:4(5Z,8Z,11Z,14Z)/20:4(5Z,8Z,11Z,14Z)): Endoplasmic Reticulum Membrane => Mitochondrial Inner Membrane
PE(20:4(5Z,8Z,11Z,14Z)/20:4(5Z,8Z,11Z,14Z)): Endoplasmic Reticulum Membrane <=> Mitochondrial Inner Membrane
PS(20:4(5Z,8Z,11Z,14Z)/20:4(8Z,11Z,14Z,17Z)): Endoplasmic Reticulum Membrane => Mitochondrial Inner Membrane
PE(20:4(5Z,8Z,11Z,14Z)/20:4(8Z,11Z,14Z,17Z)): Endoplasmic Reticulum Membrane <=> Mitochondrial Inner Membrane
PS(20:4(5Z,8Z,11Z,14Z)/20:5(5Z,8Z,11Z,14Z,17Z)): Endoplasmic Reticulum Membrane => Mitochondrial Inner Membrane
PE(20:4(5Z,8Z,11Z,14Z)/20:5(5Z,8Z,11Z,14Z,17Z)): Endoplasmic Reticulum Membrane <=> Mitochondrial Inner Membrane
PS(20:4(5Z,8Z,11Z,14Z)/22:0): Endoplasmic Reticulum Membrane => Mitochondrial Inner Membrane
PE(20:4(5Z,8Z,11Z,14Z)/22:0): Endoplasmic Reticulum Membrane <=> Mitochondrial Inner Membrane
PS(20:4(5Z,8Z,11Z,14Z)/22:1(13Z)): Endoplasmic Reticulum Membrane => Mitochondrial Inner Membrane
PE(20:4(5Z,8Z,11Z,14Z)/22:1(13Z)): Endoplasmic Reticulum Membrane <=> Mitochondrial Inner Membrane
PS(20:4(5Z,8Z,11Z,14Z)/22:2(13Z,16Z)): Endoplasmic Reticulum Membrane => Mitochondrial Inner Membrane
PE(20:4(5Z,8Z,11Z,14Z)/22:2(13Z,16Z)): Endoplasmic Reticulum Membrane <=> Mitochondrial Inner Membrane
PS(20:4(5Z,8Z,11Z,14Z)/22:4(7Z,10Z,13Z,16Z)): Endoplasmic Reticulum Membrane => Mitochondrial Inner Membrane
PE(20:4(5Z,8Z,11Z,14Z)/22:4(7Z,10Z,13Z,16Z)): Endoplasmic Reticulum Membrane <=> Mitochondrial Inner Membrane
PS(20:4(5Z,8Z,11Z,14Z)/22:5(4Z,7Z,10Z,13Z,16Z)): Endoplasmic Reticulum Membrane => Mitochondrial Inner Membrane
PE(20:4(5Z,8Z,11Z,14Z)/22:5(4Z,7Z,10Z,13Z,16Z)): Endoplasmic Reticulum Membrane <=> Mitochondrial Inner Membrane